Caption: Schematic representation of the methyl cycle and the polyamine biosynthetic pathway. AdoMet: S-adenosyl-L-methionine; AdoHcy: S-adenosyl-L-homocysteine; dcAdoMet; decarboxylated AdoMet; THF: tetrahydrofolate.
Paper: Characterization of the Gene Encoding S-adenosyl-L-methionine (AdoMet) Synthetase in Penicillium chrysogenum; Role in Secondary Metabolism and Penicillin Production. Rebeca Domínguez-Santos, et al. Microorganisms. 2022 Jan;10(1):78. PMC8779809, F1
Pathway figure: Characterization of the Gene Encoding S-adenosyl-L-methionine (AdoMet) Synthetase in Penicillium chrysogenum; Role in Secondary Metabolism and Penicillin Production
